MNXR101992: DM no3

Reaction: nitrate (MNXM732398) [side 1] = nitrate (MNXM732398) [side 2]
Mass and charge balanced. Transport between compartments.

The same reaction in each source database:
- BiGG DM_no3_c (DM no3): Nitrate [model boundary] = Nitrate [cytosol]
- BiGG EX_no3_e (Nitrate exchange): Nitrate [model boundary] = Nitrate [extracellular]
- BiGG NO3t (Nitrate transport, extracellular): Nitrate [cytosol] = Nitrate [extracellular]
- BiGG NO3tex (Nitrate transport via diffusion (extracellular to periplasm)): Nitrate [periplasm] = Nitrate [extracellular]
- BiGG NO3tmt: Nitrate [cytosol] = Nitrate [mitochondrion]
- Rhea 34923: nitrate(in) = nitrate(out)
- ModelSEED rxn09005 (nitrate transport via diffusion (extracellular to periplasm); EX_no3_e; NO3tex; R_TCV3; TRANS-RXN4LZ-6860.ce; nitrate transport via diffusion): Nitrate [inside] = Nitrate [outside]
- ModelSEED rxn10935 (TRANS-RXN4LZ-6860.ce; EX_no3_e; R_TCV3; nitrate transport via diffusion): Nitrate [outside] = Nitrate [inside]
- ModelSEED rxn31185 (R_TCV3; EX_no3_e; TRANS-RXN4LZ-6860.ce; nitrate transport via diffusion): Nitrate [inside] = Nitrate [outside]
- ModelSEED rxn34079 (TRANS-RXNBWI-115401.cm.maizeexp.NITRATE_NITRATE; EX_no3_e; R_TCV3; TRANS-RXN4LZ-6860.ce; nitrate transport via diffusion): Nitrate [inside] = Nitrate [outside]
- VMH NO3tex: Nitrate [extracellular] => Nitrate [periplasm]
